Curated chemical-gene interactions, Comparative Toxicogenomics Database
Organism: Rattus norvegicus

Interactions in context:
- [the compound co-treated with Cholesterol, Dietary co-treated with Cholates] results in increased expression of A2M mRNA (PMID 25814186)
- [the compound co-treated with Cholesterol, Dietary co-treated with Cholates] results in increased expression of A2M protein (PMID 25814186)
- [the compound co-treated with Sodium Cholate co-treated with Cholesterol] results in increased expression of ALB protein (PMID 26606054)
- [the compound co-treated with Sodium Cholate co-treated with Cholesterol] results in increased expression of CCL2 mRNA (PMID 26606054)
- [the compound co-treated with Cholesterol, Dietary co-treated with Cholates] results in increased expression of COL1A1 mRNA (PMID 25814186)
- Resveratrol inhibits the reaction [[the compound co-treated with Cholesterol, Dietary co-treated with Cholates] results in increased expression of COL1A1 mRNA] (PMID 25814186)
- [the compound co-treated with Sodium Cholate co-treated with Cholesterol] results in increased expression of CST3 protein (PMID 26606054)
- [the compound co-treated with Sodium Cholate co-treated with Cholesterol] results in increased expression of CYBB mRNA (PMID 26606054)
- [the compound co-treated with Sodium Cholate co-treated with Cholesterol] results in increased expression of FABP1 protein (PMID 26606054)
- [the compound co-treated with Sodium Cholate co-treated with Cholesterol] results in increased expression of GPX2 mRNA (PMID 26606054)
- [the compound co-treated with Sodium Cholate co-treated with Cholesterol] results in increased expression of HAVCR1 mRNA (PMID 26606054)
- [the compound co-treated with Sodium Cholate co-treated with Cholesterol] results in increased expression of HIF1A mRNA (PMID 26606054)
- [the compound co-treated with Sodium Cholate co-treated with Cholesterol] results in increased expression of HMOX1 mRNA (PMID 26606054)
- [the compound co-treated with Sodium Cholate co-treated with Cholesterol] results in increased expression of IL1B mRNA (PMID 26606054)
- [the compound co-treated with Sodium Cholate co-treated with Cholesterol] results in increased expression of NAGLU protein (PMID 26606054)
- [the compound co-treated with Sodium Cholate co-treated with Cholesterol] results in decreased expression of NPHS1 mRNA (PMID 26606054)
- [the compound co-treated with Cholesterol, Dietary co-treated with Cholates] results in increased expression of PPARGC1A mRNA (PMID 25814186)
- [the compound co-treated with Sodium Cholate co-treated with Cholesterol] results in increased expression of S100A8 mRNA (PMID 26606054)
- [the compound co-treated with Cholesterol, Dietary co-treated with Cholates] results in increased expression of SREBF1 mRNA (PMID 25814186)
- [the compound co-treated with Cholesterol, Dietary co-treated with Cholates] results in increased expression of TGFB1 mRNA (PMID 25814186)
- [the compound co-treated with Sodium Cholate co-treated with Cholesterol] results in increased expression of TGFB1 mRNA (PMID 26606054)
- [the compound co-treated with Sodium Cholate co-treated with Cholesterol] results in increased expression of TLR4 mRNA (PMID 26606054)
- [the compound co-treated with Cholesterol, Dietary co-treated with Cholates] results in increased expression of TNF mRNA (PMID 25814186)
- [the compound co-treated with Sodium Cholate co-treated with Cholesterol] results in increased expression of TNF mRNA (PMID 26606054)
- [the compound co-treated with Cholesterol, Dietary co-treated with Cholates] results in increased expression of TNFAIP3 protein (PMID 25814186)
- Resveratrol inhibits the reaction [[the compound co-treated with Cholesterol, Dietary co-treated with Cholates] results in increased expression of TNFAIP3 protein] (PMID 25814186)
- [the compound co-treated with Sodium Cholate co-treated with Cholesterol] results in increased expression of VCAM1 mRNA (PMID 26606054)

Effects on cell and tissue processes:
- [the compound co-treated with Cholesterol, Dietary co-treated with Cholates] results in increased bilirubin transport, in Plasma (PMID 25814186)
- [[the compound co-treated with Cholesterol, Dietary co-treated with Cholates] results in increased bilirubin transport] which results in increased abundance of Bilirubin, in Plasma (PMID 25814186)
- [the compound co-treated with Sodium Cholate co-treated with Cholesterol] results in increased cell population proliferation, in Mesangial Cells (PMID 26606054)
- [the compound co-treated with Cholesterol, Dietary co-treated with Cholates] results in decreased triglyceride homeostasis, in Liver (PMID 25814186)
- [[the compound co-treated with Cholesterol, Dietary co-treated with Cholates] results in decreased triglyceride homeostasis] which results in increased abundance of Triglycerides, in Liver (PMID 25814186)

Compound: cocoa butter (MeSH C052387)
